Ezrin mediates both HGF/Met autocrine and non-autocrine signaling-induced metastasis in melanoma.
Ezrin mediates both HGF/Met autocrine and non-autocrine signaling-induced metastasis in melanoma. Liping Huang, et al. Int J Cancer. ;142(8):1652-1663. PMC5814345, Figure 6

(a) Western blot analysis of Sp1 expression in B16F1-Met cells treated with HGF plus MAPK inhibitor PD89059, PI3K inhibitor LY294002 or AKT inhibitor MK2206 for 8 hours. (b) Western blot analysis of B16F1-Met cells treated with HGF plus MAPK inhibitor PD89059 or PI3K inhibitor LY294002 for from 0 to 24 hours. (c) Mechanical pathway of Ezrin transactivation by HGF/Met signaling through transcription Sp1.

Possible Homo sapiens genes, matched automatically to the figure's text: HGF, SAMD9L, SP1
